# TYRO3
Organism: Homo sapiens
Modification: phosphorylation
Protein name: Tyrosine-protein kinase receptor TYRO3

Substrates and sites (the sources may list a subunit or partner of the modifying enzyme):
- AKT1: Thr308 [PhosphoSite]
- CBLB: Tyr133 [REACH, SIGNOR, Sparser; PMID 31531847]; Tyr363 [SIGNOR, Sparser; PMID 31531847]
- MLKL: Tyr376 [PhosphoSite, SIGNOR; PMID 31230815]
- PLCG1: Tyr771 [KEA; PMID 12601080, 15144186, 15592455, 16038803, 1689310, 1708307, 7682059, 8657103]